Pathway figure: Schematic figure showing the possible contribution of miR-506 to phenotypic presentation of colitis in patients with PSC + UC compared to those with UC alone
Paper: Role of miR-506 in ulcerative colitis associated with primary sclerosing cholangitis. Agnieszka Kempinska-Podhorodecka, et al. Sci Rep. 2021;11:10134. PMC8114918, F6
Automatic matches of the figure's words to Homo sapiens gene names (unchecked): PSC, DNMT1, SPHK1

Caption: Schematic figure showing the possible contribution of miR-506 to phenotypic presentation of colitis in patients with PSC + UC compared to those with UC alone. MicroRNA-506 expression was upregulated in ascending colons of patients with primary sclerosing cholangitis and concurrent ulcerative colitis (PSC + UC). This overexpression of miR-506 resulted in reduced expression of anion exchange protein 2 (AE2) and inositol-1,4,5-trisphosphate-receptor (InsP3R3), which destabilized protection against toxic bile acids. The lack of sphingosine-kinase-1 (SPHK1) induction in the face of increased inflammation in this part of the colon, as well as the loss of sphingosine-1-phosphate lyase (SPL) activity, promoted neoplastic transformation via a p53-dependent pathway. In contrast, colonic suppression of miR-506 in both parts of UC patient colons, and in the sigmoid colons of PSC + UC patients, was accompanied by a substantial increase in SPHK1 expression. The enhanced levels of kinase SPHK1 resulted in upregulation of bioactive sphingosine-1-phosphate (S1P) which led to further activation of S1P-dependent signaling pathways. The net effect of these responses is severe inflammation. S1P is continuously and irreversibly degraded by the SPL enzyme, which is abundantly expressed in enterocytes, protecting from colitis-associated cancer.
